Automatic matches of the figure's words to Homo sapiens gene names (unchecked): CXCL10, CXCL11, CXCL12, CXCL13, CXCL14, CXCL9, PF4, CXCL1, CXCL2, CXCL3, CXCL5, CXCL6, CXCL8, PPBP, IL17A, IGKV3D-7, PRTN3, MPO, AAVS1, GYPA

Caption: IL-17 and Th17 involvement in vasculitis. (A): Large vessel vasculitis (LVV) include giant cell arteritis (GCA) and Takayasu arteritis (TAK) and are characterized by a chronic granulomatous inflammatory reaction. Vascular adventitial dendritic cells are activated and induce the recruitment, the activation and the polarization of CD4+ T cells. Among CD4+ T cells, T-helper (Th)-17 cells and Th1 cells are involved in the local inflammatory process. Then, CD8+T cells and monocytes are recruited and finally, vascular remodeling occurs. Th17 cells are also circulating and patients harbor increased frequency of them. IL-17A promotes neutrophil recruitment. There is a decrease of regulatory T (Treg) cells at the expense of the Th17 lineage. (B): Medium vessel vasculitis (MVV) comprise polyarteritis nodosa (PAN) and Kawasaki disease (KD). There are few data on Th17 involvement in PAN pathogenesis but patients harbor defective Tregs and increased frequency of Th17 cells. KD is characterized by necrotizing arteritis with neutrophil infiltration. Lymphocytes, eosinophils and myofibroblastic proliferation participate in KD arteriopathy. Th17 cells and their related cytokines are increased in KD and there is a dysregulation of the Th17/Treg balance. (C): Antineutrophil cytoplasmic antibody (ANCA)-associated vasculitis (AAV) are composed of three variants: microscopic polyangiitis (MPA), granulomatosis with polyangiitis (GPA), eosinophilic granulomatosis with polyangiitis (EGPA). They are characterized by fibrinoid necrosis, thrombus formation and immune cell infiltration. GPA and EGPA are associated with granulomatous inflammatory reaction where Th17, Th1 cells and macrophages play a role. EGPA is characterized by the involvement of eosinophils, Th2 cells and their related cytokines. GPA and MPA, and sometimes EGPA, are associated with ANCA. There is a loss of B and T tolerance toward MPO and PR3 antigens, that are found primary in neutrophils. PR3 and MPO-specific Th17 responses occur in the course of the disease. IL-17A also favors the recruitment of neutrophils at the site of injury. There is a dysregulated Th17/Treg cells balance. (D): Variable vessel vasculitis (VVV) can affect any type and any size of vessels. Enhanced innate immune response, early tissue infiltration and late adaptive immunity are the different steps that occurred in Behçet’s disease (BD) pathogenesis. This results in thrombosis, occlusion and aneurysms. Th17 cells are found at the site of tissue injury and interact with other immune cells. There is an hyperactivation of Th17 and Th1 cells at the expense of Treg population.
Paper: The Th17 Pathway in Vascular Inflammation: Culprit or Consort?. Marie Robert, et al. Front Immunol. 2022;13:888763. PMC9035791, F3
Pathway figure: Th17 Pathway in Vascular Inflammation: Culprit or Consort?
